beta-alanine(out) + n H(+)(in) = beta-alanine(in) + n H(+)(out)
Rhea reaction RHEA:70987

Left side:
- beta-alanine [β-alanine zwitterion] (outside): CHEBI:57966; formula C3H7NO2, charge 0; SMILES [NH3+]CCC(=O)[O-]
- n x H(+) [hydron] (inside): CHEBI:15378; formula H, charge 1; SMILES [H+]
Right side:
- beta-alanine [β-alanine zwitterion] (inside): CHEBI:57966; formula C3H7NO2, charge 0; SMILES [NH3+]CCC(=O)[O-]
- n x H(+) [hydron] (outside): CHEBI:15378; formula H, charge 1; SMILES [H+]
Reaction SMILES (left to right): [NH3+]CCC(=O)[O-].[H+].[H+].[H+].[H+].[H+]>>[NH3+]CCC(=O)[O-].[H+].[H+].[H+].[H+].[H+]
Status: approved, transport across a membrane, chemically balanced.
Comment: The stoichiometry of proton exchange for neurotransmitter uptake remains unknown.

Enzymes curated in Swiss-Prot (6 proteins, 6 organisms):
- Homo sapiens (Human): SLC32A1, Vesicular inhibitory amino acid transporter (Q9H598; by similarity)
- Macaca fascicularis (Crab-eating macaque) (Cynomolgus monkey): SLC32A1, Vesicular inhibitory amino acid transporter (Q95KE2; by similarity)
- Mus musculus (Mouse): Slc32a1, Vesicular inhibitory amino acid transporter (O35633; by similarity)
- Rattus norvegicus (Rat): Slc32a1, Vesicular inhibitory amino acid transporter (O35458; curator inference; PMID:23919636)
- Xenopus laevis (African clawed frog): slc32a1, Vesicular inhibitory amino acid transporter (Q6PF45; by similarity)
- Xenopus tropicalis (Western clawed frog) (Silurana tropicalis): slc32a1, Vesicular inhibitory amino acid transporter (Q6DIV6; by similarity)

Literature: PMID:23919636
